(S)-1-(methylene-11C)-2-(3-pyridinyl)pyrrolidinium (cpd24398) in ModelSEED biochemistry

formula C10H13N2, charge 1, mass 161.0; SMILES C[N+]1=CCC[C@H]1c1cccnc1; InChIKey GTQXYYYOJZZJHL-JTQLQIEISA-N

Synonyms: 11C-nicotine imine; nicotine imine; nicotine iminium; nicotine-delta1'5'-iminium ion; pyrrolidium, 1-(methylene-11C)-2-(3-pyridinyl)-, (S)-

MetaCyc CPD-3186

Formed in:
- Nicotine + Reduced-Flavoproteins <=> 5 H+ + (S)-1-(methylene-11C)-2-(3-pyridinyl)pyrrolidinium + Oxidized-Flavoproteins (rxn26993, EC 1.14.14.1)
- O2 + Nicotine + Reduced flavin <=> 2 H2O + H+ + Flavin + (S)-1-(methylene-11C)-2-(3-pyridinyl)pyrrolidinium (rxn43479)
Consumed in:
- H2O + O2 + (S)-1-(methylene-11C)-2-(3-pyridinyl)pyrrolidinium => H2O2 + H+ + cotinine (rxn26995, EC 1.2.3.-, 1.2.3.1)